SynGO synapse annotation of Epha7
GO-CAM causal activity model. Organism: Rattus norvegicus.
Rationale: Fig. 3: colocalization of EPHA7 with AChR at the NMJ. Fig. 4: colocalization of EPHA7 with postsynaptic AChR but not with presynatic SV2 at the NMJ. 25/4/2017 Pim - The authors discuss distinguising presynaptic, postsynaptic and Swann cell localization of EPHA7: "It is possible that the receptors localized at NMJ are present on the presynaptic terminal of motor neurons rather than the postsynaptic apparatus on muscle fiber. To confirm the concentration of EphA4, EphA7, and ephrin-A2 on the postsynaptic specializations, immunostaining was performed on denervated muscle. Upon denervation, the axon terminal normally degenerates by day 4 after nerve cut. However, staining by antibody against EphA4, EphA7, or ephrin-A2 remained at the NMJ twenty days after denervation (Figs. 4A-4C). In contrast, antibody against the presynaptic protein synapsin I stained intensely at the adult NMJ but the staining disappeared at day 4 after denervation (Fig. 4D). Although both the ligands and receptors remained at the NMJ after nerve injury, the intensity of staining at the synapses reduced considerably. This expression profile is similar to that observed for the localization of some other postsynaptic proteins, such as the muscle specific kinase (MuSK) and neuregulin (NRG), in denervated muscle (Bowen et al., 1998; Rimer et al., 1998)." ... "To further confirm the concentration of Eph receptors on the postsynaptic side of NMJ, the localization of EphA7 was compared with that of SV2, which is concentrated in the presynaptic terminals of motor neurons. Much of the EphA7 staining did not overlap with the SV2 staining, indicating that the localization of EphA7 was distinct from that of SV2 (Fig. 4E). Taken together, our data strongly suggests that there is localization of EphA4, EphA7, and ephrin-A2 at the postsynaptic apparatus." - Eph7A has a TM domain. Authors conclude "Importantly, both receptors, as well as the ligand ephrin-A2, are concentrated at the postsynaptic membrane on muscle fiber." we could make a "integral component of postsynaptic membrane" for this. 17/5/2017 Pim - The postsynaptic nAChRs are a marker for the "postsynaptic specialization membrane". Therefore this term was selected over "postsynaptic membrane" localization of EPHA7.. Experimental description: Experiments of immunolocalization of EPHA7 at the neuromuscular junctions were made in rat. These experiments are featured in Fig. 3, Fig. 4 Literal from M&M "Immunohistochemistry Hindlimb muscle from rats of different developmental stages and gastrocnemius muscle of denervated rats"
Gene products: Epha7

Annotated activities:
1. activity of Epha7 [PMID 11414792]
   occurs in: postsynaptic specialization membrane (part of neuromuscular junction) [PMID 11414792]